ModelSEED model template for fungi. Each reaction is followed by the functional roles that bring it into a model.

NADH + 2 H+ + But-2-enoyl-[acyl-carrier protein] => NAD + Butyryl-ACP (rxn05322; conditional)
  requires: Enoyl-[acyl-carrier-protein] reductase [NADH] (EC 1.3.1.9) OR enoyl-[acyl-carrier-protein] reductase (NADH) (EC 1.3.1.9)
NADH + 2 H+ + (2E)-Tetradecenoyl-[acp] => NAD + Myristoyl-ACP (rxn05323; conditional)
  requires: Enoyl-[acyl-carrier-protein] reductase [NADH] (EC 1.3.1.9) OR enoyl-[acyl-carrier-protein] reductase (NADH) (EC 1.3.1.9)
NADH + 2 H+ + (2E)-Dodecenoyl-[acp] => NAD + Dodecanoyl-ACP (rxn05324; conditional)
  requires: Enoyl-[acyl-carrier-protein] reductase [NADH] (EC 1.3.1.9) OR enoyl-[acyl-carrier-protein] reductase (NADH) (EC 1.3.1.9)
NADH + H+ + (2E)-Octenoyl-[acp] => NAD + Octanoyl-ACP (rxn05325; conditional)
  requires: Enoyl-[acyl-carrier-protein] reductase [NADH] (EC 1.3.1.9) OR enoyl-[acyl-carrier-protein] reductase (NADH) (EC 1.3.1.9)
NADH + H+ + (2E)-Hexenoyl-[acp] => NAD + Hexanoyl-ACP (rxn05326; conditional)
  requires: Enoyl-[acyl-carrier-protein] reductase [NADH] (EC 1.3.1.9) OR enoyl-[acyl-carrier-protein] reductase (NADH) (EC 1.3.1.9)
NADH + 2 H+ + (2E)-Decenoyl-[acp] => NAD + Decanoyl-ACP (rxn05327; conditional)
  requires: Enoyl-[acyl-carrier-protein] reductase [NADH] (EC 1.3.1.9) OR enoyl-[acyl-carrier-protein] reductase (NADH) (EC 1.3.1.9)
NADH + H+ + (2E)-Hexadecenoyl-[acp] => NAD + hexadecanoyl-acp (rxn05328; conditional)
  requires: Enoyl-[acyl-carrier-protein] reductase [NADH] (EC 1.3.1.9) OR enoyl-[acyl-carrier-protein] reductase (NADH) (EC 1.3.1.9)
(R)-3-Hydroxybutanoyl-[acyl-carrier protein] <=> H2O + But-2-enoyl-[acyl-carrier protein] (rxn05329; conditional)
  requires: 3-hydroxydecanoyl-[acyl-carrier-protein] dehydratase (EC 4.2.1.60) OR (3R)-hydroxymyristoyl-[acyl carrier protein] dehydratase (EC 4.2.1.-)
D-3-Hydroxyhexanoyl-[acp] <=> H2O + (2E)-Hexenoyl-[acp] (rxn05330; conditional)
  requires: 3-hydroxydecanoyl-[acyl-carrier-protein] dehydratase (EC 4.2.1.60) OR (3R)-hydroxymyristoyl-[acyl carrier protein] dehydratase (EC 4.2.1.-)
D-3-Hydroxydodecanoyl-[acp] <=> H2O + (2E)-Dodecenoyl-[acp] (rxn05331; conditional)
  requires: 3-hydroxydecanoyl-[acyl-carrier-protein] dehydratase (EC 4.2.1.60) OR (3R)-hydroxymyristoyl-[acyl carrier protein] dehydratase (EC 4.2.1.-) OR 3-hydroxypalmitoyl-[acyl-carrier-protein] dehydratase (EC 4.2.1.61)
2 H+ + R-3-hydroxypalmitoyl-acyl-carrierprotein- <=> H2O + (2E)-Hexadecenoyl-[acp] (rxn05332; conditional)
  requires: 3-hydroxydecanoyl-[acyl-carrier-protein] dehydratase (EC 4.2.1.60) OR (3R)-hydroxymyristoyl-[acyl carrier protein] dehydratase (EC 4.2.1.-)
(R)-3-Hydroxydecanoyl-[acyl-carrier protein] <=> H2O + H+ + (2E)-Decenoyl-[acp] (rxn05333; conditional)
  requires: 3-hydroxydecanoyl-[acyl-carrier-protein] dehydratase (EC 4.2.1.60) OR (3R)-hydroxymyristoyl-[acyl carrier protein] dehydratase (EC 4.2.1.-) OR 3-hydroxypalmitoyl-[acyl-carrier-protein] dehydratase (EC 4.2.1.61)
(R)-3-Hydroxyoctanoyl-[acyl-carrier protein] <=> H2O + (2E)-Octenoyl-[acp] (rxn05334; conditional)
  requires: 3-hydroxydecanoyl-[acyl-carrier-protein] dehydratase (EC 4.2.1.60) OR (3R)-hydroxymyristoyl-[acyl carrier protein] dehydratase (EC 4.2.1.-) OR 3-hydroxypalmitoyl-[acyl-carrier-protein] dehydratase (EC 4.2.1.61)
HMA <=> H2O + (2E)-Tetradecenoyl-[acp] (rxn05335; conditional)
  requires: 3-hydroxydecanoyl-[acyl-carrier-protein] dehydratase (EC 4.2.1.60) OR (3R)-hydroxymyristoyl-[acyl carrier protein] dehydratase (EC 4.2.1.-)
NADP + 2 H+ + R-3-hydroxypalmitoyl-acyl-carrierprotein- <=> NADPH + 3-oxohexadecanoyl-acp (rxn05336; conditional)
  requires: 3-oxoacyl-[acyl-carrier protein] reductase (EC 1.1.1.100) OR 3-oxoacyl-[acyl-carrier-protein] reductase (EC 1.1.1.100)
NADP + D-3-Hydroxyhexanoyl-[acp] <=> NADPH + 3-Oxohexanoyl-[acp] (rxn05337; conditional)
  requires: 3-oxoacyl-[acyl-carrier protein] reductase (EC 1.1.1.100) OR 3-oxoacyl-[acyl-carrier-protein] reductase (EC 1.1.1.100)
NADP + (R)-3-Hydroxydecanoyl-[acyl-carrier protein] <=> NADPH + H+ + 3-oxodecanoyl-acp (rxn05338; conditional)
  requires: 3-oxoacyl-[acyl-carrier protein] reductase (EC 1.1.1.100) OR 3-oxoacyl-[acyl-carrier-protein] reductase (EC 1.1.1.100)
NADP + (R)-3-Hydroxybutanoyl-[acyl-carrier protein] <=> NADPH + Acetoacetyl-ACP (rxn05339; conditional)
  requires: 3-oxoacyl-[acyl-carrier protein] reductase (EC 1.1.1.100) OR 3-oxoacyl-[acyl-carrier-protein] reductase (EC 1.1.1.100)
NADP + D-3-Hydroxydodecanoyl-[acp] <=> NADPH + 3-oxododecanoyl-acp (rxn05340; conditional)
  requires: 3-oxoacyl-[acyl-carrier protein] reductase (EC 1.1.1.100) OR 3-oxoacyl-[acyl-carrier-protein] reductase (EC 1.1.1.100)
NADP + (R)-3-Hydroxyoctanoyl-[acyl-carrier protein] <=> NADPH + H+ + 3-oxooctanoyl-acp (rxn05341; conditional)
  requires: 3-oxoacyl-[acyl-carrier protein] reductase (EC 1.1.1.100) OR 3-oxoacyl-[acyl-carrier-protein] reductase (EC 1.1.1.100)
NADP + HMA <=> NADPH + 3-oxotetradecanoyl-acp (rxn05342; conditional)
  requires: 3-oxoacyl-[acyl-carrier protein] reductase (EC 1.1.1.100) OR 3-oxoacyl-[acyl-carrier-protein] reductase (EC 1.1.1.100)
Acetyl-CoA + ACP <=> CoA + Acetyl-ACP (rxn05349; conditional)
  requires: 3-oxoacyl-[acyl-carrier-protein] synthase, KASII (EC 2.3.1.41) AND 3-oxoacyl-[acyl-carrier-protein] synthase, KASIII (EC 2.3.1.41)
Malonyl-acyl-carrierprotein- + Acetyl-ACP => CO2 + Acetoacetyl-ACP + ACP (rxn05347; conditional)
  requires: (3-oxoacyl-[acyl-carrier-protein] synthase, KASII (EC 2.3.1.41) AND 3-oxoacyl-[acyl-carrier-protein] synthase, KASIII (EC 2.3.1.41)) OR 3-oxoacyl-[acyl-carrier-protein] synthase, KASI (EC 2.3.1.41)
NADPH + 2 H+ + (2E)-Tetradecenoyl-[acp] => NADP + Myristoyl-ACP (rxn05351; conditional)
  requires: Enoyl-[acyl-carrier-protein] reductase [NADPH] (EC 1.3.1.10)
NADPH + H+ + (2E)-Octenoyl-[acp] => NADP + Octanoyl-ACP (rxn05352; conditional)
  requires: Enoyl-[acyl-carrier-protein] reductase [NADPH] (EC 1.3.1.10)
NADPH + 2 H+ + But-2-enoyl-[acyl-carrier protein] => NADP + Butyryl-ACP (rxn05353; conditional)
  requires: Enoyl-[acyl-carrier-protein] reductase [NADPH] (EC 1.3.1.10)
NADPH + H+ + (2E)-Hexadecenoyl-[acp] => NADP + hexadecanoyl-acp (rxn05354; conditional)
  requires: Enoyl-[acyl-carrier-protein] reductase [NADPH] (EC 1.3.1.10)
NADPH + 2 H+ + (2E)-Dodecenoyl-[acp] => NADP + Dodecanoyl-ACP (rxn05355; conditional)
  requires: Enoyl-[acyl-carrier-protein] reductase [NADPH] (EC 1.3.1.10)
NADPH + 2 H+ + (2E)-Decenoyl-[acp] => NADP + Decanoyl-ACP (rxn05356; conditional)
  requires: Enoyl-[acyl-carrier-protein] reductase [NADPH] (EC 1.3.1.10)
NADPH + H+ + (2E)-Hexenoyl-[acp] => NADP + Hexanoyl-ACP (rxn05357; conditional)
  requires: Enoyl-[acyl-carrier-protein] reductase [NADPH] (EC 1.3.1.10)
CoA + H+ + hexadecanoyl-acp <=> Palmitoyl-CoA + ACP (rxn05458; conditional)
  requires: Malonyl CoA-acyl carrier protein transacylase (EC 2.3.1.39)
H+ + Malonyl-CoA + ACP <=> CoA + Malonyl-acyl-carrierprotein- (rxn05465; conditional)
  requires: Malonyl CoA-acyl carrier protein transacylase (EC 2.3.1.39)
Octanoyl-ACP + Malonyl-acyl-carrierprotein- => CO2 + 3-oxodecanoyl-acp + ACP (rxn05343; conditional)
  requires: (3-oxoacyl-[acyl-carrier-protein] synthase, KASII (EC 2.3.1.41) AND 3-oxoacyl-[acyl-carrier-protein] synthase, KASIII (EC 2.3.1.41)) OR 3-oxoacyl-[acyl-carrier-protein] synthase, KASI (EC 2.3.1.41)
H2O + hexadecanoyl-acp <=> Palmitate + ACP (rxn06033; conditional)
H2O + Octadecenoyl-ACP <=> Oleate + ACP (rxn06251; conditional)
H2O + Dodecanoyl-ACP <=> H+ + ddca + ACP (rxn06556; conditional)
NADPH + H+ + 3-Oxostearoyl-[acp] <=> NADP + 3-Hydroxystearoyl-[acp] (rxn07577; conditional)
  requires: 3-oxoacyl-[acyl-carrier-protein] reductase (EC 1.1.1.100)
3-Hydroxystearoyl-[acp] <=> H2O + (2E)-Octadecenoyl-[acp] (rxn07578; conditional)
NADH + (2E)-Octadecenoyl-[acp] <=> NAD + Stearoyl-[acyl-carrier protein] (rxn07579; conditional)
  requires: Enoyl-[acyl-carrier-protein] reductase [NADH] (EC 1.3.1.9)
H2O + Decanoyl-ACP <=> H+ + Decanoate + ACP (rxn08433; conditional)
H2O + Myristoyl-ACP <=> H+ + Myristic acid + ACP (rxn08434; conditional)
H2O + Octanoyl-ACP <=> H+ + octanoate + ACP (rxn08438; conditional)
H2O + Octadecanoyl-ACP <=> ocdca + ACP (rxn09456; conditional)
Myristoyl-ACP + Malonyl-acyl-carrierprotein- => CO2 + 3-oxohexadecanoyl-acp + ACP (rxn05344; conditional)
  requires: (3-oxoacyl-[acyl-carrier-protein] synthase, KASII (EC 2.3.1.41) AND 3-oxoacyl-[acyl-carrier-protein] synthase, KASIII (EC 2.3.1.41)) OR 3-oxoacyl-[acyl-carrier-protein] synthase, KASI (EC 2.3.1.41)
Dodecanoyl-ACP + Malonyl-acyl-carrierprotein- => CO2 + 3-oxotetradecanoyl-acp + ACP (rxn05345; conditional)
  requires: (3-oxoacyl-[acyl-carrier-protein] synthase, KASII (EC 2.3.1.41) AND 3-oxoacyl-[acyl-carrier-protein] synthase, KASIII (EC 2.3.1.41)) OR 3-oxoacyl-[acyl-carrier-protein] synthase, KASI (EC 2.3.1.41)
Butyryl-ACP + Malonyl-acyl-carrierprotein- => CO2 + 3-Oxohexanoyl-[acp] + ACP (rxn05346; conditional)
  requires: (3-oxoacyl-[acyl-carrier-protein] synthase, KASII (EC 2.3.1.41) AND 3-oxoacyl-[acyl-carrier-protein] synthase, KASIII (EC 2.3.1.41)) OR 3-oxoacyl-[acyl-carrier-protein] synthase, KASI (EC 2.3.1.41)
Decanoyl-ACP + Malonyl-acyl-carrierprotein- => CO2 + 3-oxododecanoyl-acp + ACP (rxn05348; conditional)
  requires: (3-oxoacyl-[acyl-carrier-protein] synthase, KASII (EC 2.3.1.41) AND 3-oxoacyl-[acyl-carrier-protein] synthase, KASIII (EC 2.3.1.41)) OR 3-oxoacyl-[acyl-carrier-protein] synthase, KASI (EC 2.3.1.41)
H+ + Hexanoyl-ACP + Malonyl-acyl-carrierprotein- => CO2 + 3-oxooctanoyl-acp + ACP (rxn05350; conditional)
  requires: (3-oxoacyl-[acyl-carrier-protein] synthase, KASII (EC 2.3.1.41) AND 3-oxoacyl-[acyl-carrier-protein] synthase, KASIII (EC 2.3.1.41)) OR 3-oxoacyl-[acyl-carrier-protein] synthase, KASI (EC 2.3.1.41)
Acetyl-CoA + Malonyl-acyl-carrierprotein- <=> CoA + CO2 + Acetoacetyl-ACP (rxn08766; gapfilling)

The pathway above is Fatty acid biosynthesis.